MNXR137762: (3R)-3-Hydroxypalmitoyl-[acyl-carrier-protein] hydro-lyase

Reaction: (Z)-tetradec-7-enoyl-[acyl-carrier protein] + H2O = (3R)-3-Hydroxytetradecanoyl-[acyl-carrier protein]
Not balanced or not checked.
Compounds:
- (Z)-tetradec-7-enoyl-[acyl-carrier protein] (MNXM1469; chebi:76519), C14H25OS*, charge 0, SMILES [*]SC(=O)CCCCC/C=C\CCCCCC
- H2O (WATER; mnx:WATER), H2O, charge 0, SMILES [H]O[H]
- (3R)-3-Hydroxytetradecanoyl-[acyl-carrier protein] (MNXM728567; keggC:C04688), C14H27O2S*, charge 0, SMILES [*]SC(=O)C[C@H](O)CCCCCCCCCCC

The same reaction in each source database:
- ModelSEED rxn13846 ((3R)-3-Hydroxypalmitoyl-[acyl-carrier-protein] hydro-lyase; HTDHL6): HMA = H2O + Tetradecenoyl-ACP
